Curated chemical-gene interactions, Comparative Toxicogenomics Database (part 2 of 20)
Organism: Mus musculus

- Nid1, Nim1k, Ninj1, Nos2, Npl, Npm3-ps1, Nr0b1, Nradd, Nrep, Nrg3os, Nrp1, Nsmf, Nt5c3, Ntng1, Nxf3, Nxnl2, Nyx, Odam, Ogdhl, Olfml1, Opcml, Opn3, Or13p10, Or1e17, Or2y7, Or6f1, Or9s23, Osbpl5, Osbpl7, Ostm1, Otud1, Oxtr, P2rx2, P2rx3, Pabpc1l, Padi6, Panx2, Papss2, Parn, Parp4, Pax1, Pccb, Pcdha1, Pcdhb13, Pcdhb4, Pcmtd1, Pcp4l1, Pcsk1n, Pcsk2, Pcyt1b, Pdcl3, Pdha1, Peg10, Pepd, Per1, Pex26, Pex5l, Pfkl, Pgbd5, Pglyrp4, Pgm1, Phgdh, Phyh, Pigh, Pip5k1b, Pip5kl1, Pkd1, Pkdcc, Pkn1, Pkp3, Plagl1, Plbd1, Plcb1, Plcd1, Plin3, Plppr2, Plppr5, Pls3, Plxdc2, Pnma5, Pnp2, Pnpo, Polr3g, Pon3, Pou2f3, Ppm1f, Ppm1k, Ppm1m, Ppp1ca, Ppp1r3a, Pramel7, Prcp, Prdx3, Prg2, Primpol, Prkag2os1, Prkce, Prl7c1, Prlr, Prps2, Prr13, Prr23a1, Prrx1, Prss23, Prss37, Prune1, Psap, Psat1, Psen2, Psme1, Pstpip2, Ptgdr2, Ptgds, Ptgis, Pth2, Ptpn3, Ptprh, Ptprn, Ptprr, Cavin1, Pus7, Pycr3, Pygb, Qpct, Rab3b, Rab3c, Rad21, Rad51b, Ralb, Rarres1, Rasd1, Rasd2, Rassf2, Rassf8, Rbbp7, Rbm3, Rbp1, Rcan2, Rcn1, Rdh10, Rdh18-ps, Reep1, Resp18, Rgs2, Rgs5, Rhbdl2, Rhod, Rhoq, Rhox5, Rhox8 (PMID 34319233)
- Rhpn2, Rnase4, Rnf135, Rnf148, Rnf149, Rnf217, Rnf5, Robo3, Rora, Rorb, Rp1l1, Rpl10, Rps6ka1, Rras2, Rsad2, Rsu1, Rtn2, Runx2, S100a1, S1pr1, Samt3, Sardh, Satb1, Satb2, Saxo1, Sbk1, Scamp3, Scd1, Scd2, Scpep1os, Sct, Sdc4, Sec24d, Selenbp1, Selenop, Sema3c, Sema6c, Sema7a, Serpina3a, Serpina3c, Serpina3g, Serpina9, Sertad4, Sft2d2, Sfxn1, Sfxn2, Sfxn3, Sgce, Sgk1, Sh3bgrl, Sh3d19, Sh3yl1, Sipa1l3, Skint9, Slc10a6, Slc12a9, Slc16a1, Slc16a2, Slc1a5, Slc22a17, Slc22a3, Slc24a3, Slc25a27, Slc25a35, Slc25a4, Slc25a41, Slc25a45, Slc25a5, Slc29a3, Slc30a2, Slc35b2, Slc35f2, Slc36a1, Slc36a3, Slc39a1, Slc44a1, Slc45a3, Slc48a1, Slc52a3, Slc5a4b, Slc7a11, Slc7a13, Slc7a8, Slc9a4, Slco5a1, Slit1, Slitrk2, Slx1b, Smim10l2a, Smok2a, Smok2b, Smok3a, Smok4a, Smox, Smpd1, Smtn, Snhg8, Snx12, Snx30, Snx7, Socs1, Sod3, Mtcl2, Sohlh1, Sost, Sowahc, Sowahd, Sox12, Sox5os3, Sox8, Sp100, Sparc, Sparcl1, Spata25, Spata31d1b, Spata31d1c, Spin1, Spon1, Sppl2a, Spryd3, Srgn, Srl, Srsf6, Ssbp3, St3gal3, St6gal1, St6galnac6, St8sia2, Stab1, Stim2, Stk32c, Stx1a, Stx4a, Stx7, Sult2a7, Susd1, Susd3, Syngr2, Synpo, Syt17, Syt7, Tab3, Tac1, Tafa2, Taldo1, Tbc1d4, Tbc1d8, Tbx18, Tbx5, Tcf3 (PMID 34319233)
- Tcf7l1, Tcf7l2, Tcn2, Tead2, Tekt5, Tesc, Tex29, Tfcp2l1, Tfe3, Tgfb1, Tgm1, Tgm7, Thsd4, Tigd3, Tigit, Timd2, Timp2, Timp3, Timp4, Tm4sf19, Tm6sf1, Tmco5b, Tmed9, Slc38a12, Tmem114, Tmem123, Tmem135, Tmem144, Tmem14c, Tmem160, Tmem161b, Tmem164, Tmem176a, Tmem176b, Tmem184a, Tmem184c, Tmem198, Tmem205, Tmem255a, Tmem35a, Pip4p2, Tmem86a, Tmod1, Tmsb15b1, Tmsb15b2, Tnfrsf13c, Tnfrsf1a, Tnn, Tns2, Tob1, Tpmt, Tprkb, Trabd2b, Trh, Trim12c, Trim26, Trim47, Trim7, Trip13, Trmt2b, Trp53tg5, Trpc5os, Trub1, Tshz1, Tspan14, Tspan15, Tspan17, Tspan8, Tspyl2, Tsr2, Tst, Tsx, Ttc13, Ttc7b, Ttll12, Tuba8, Tubb5, Tubgcp5, Twf2, Txlnb, Txn1, Txndc5, Tyro3, Uba3, Ube2d1, Ube2dnl1, Ube2e2, Ubqln2, Ubxn8, Uchl1, Ugdh, Unc80, Unc93a, Uox, Upk1b, Usf1, Usp17la, Usp22, Usp27x, Vcam1, Vdac1, Vdr, Vgll3, Vkorc1, Vma21, Vmn2r71, Vnn3, Vps26b, Vstm4, Wbp2nl, Wdr45, Wdr76, Wfdc1, Wfdc10, Wfdc6a, Wipf3, Ccn4, Wnt5a, Wnt6, Wt1, Xaf1, Xiap, Xrcc2, Ywhag, Ptgr3, Zbtb12, Zbtb14, Zbtb33, Zc2hc1b, Zc3h7b, Zcchc18, Zdhhc2, Zeb2, Zfhx2, Zfhx2os, Zfp119b, Zfp219, Zfp263, Zfp275, Zfp28, Zfp362, Zfp385b, Zfp395, Zfp513, Zfp703, Zfp709, Zfp735, Zfp763, Zfp92, Zfyve21 (PMID 34319233)
- Zic5, Zmiz1, Zswim6, Zxda, Zyx (PMID 34319233)
- Abcf1, Acadl, Acap2, Acat1, Acbd3, Acin1, Acsl4, Actr10, Adam10, Adamts19, Add1, Add3, Adgrl2, Adgrl3, Adh5, Adnp, Tle5, Afdn, Aff4, Agfg1, Ahnak, Aimp1, Akap11, Akap12, Akap13, Akap9, Aldh1a1, Aldh1a2, Aldh2, Alg13, Alyref, Ankrd11, Ankrd17, Ankrd40, Ano6, Anxa2, Ap1g1, Apc, App, Aqr, Arcn1, Arfgef1, Arglu1, Arhgap17, Arhgap21, Arhgap29, Arhgap5, Arhgef12, Arhgef5, Arid4b, Ascc3, Ash1l, Asxl1, Atad2, Atp13a3, Atp2a2, Atrx, Atxn2, Atxn7l3, Auts2, Axin1, Axin2, AY036118, Baiap2l1, Basp1, Baz1b, Bclaf1, Bclaf3, Bdp1, Birc6, Bms1, Bod1, Bod1l, Bptf, Brca2, Brd1, Brd7, Btbd7, Bzw1, C1galt1, Cacnb2, Cap1, Caprin1, Casp8ap2, Cast, Cbx5, Ccar1, Ccdc171, Ccdc73, Ccdc88a, Ccnd1, Ccni, Cct2, Cct8, Cd2ap, Cdc42, Cdc42bpa, Cdc42bpb, Cdh2, Cdk13, Cdk14, Cdk2ap1, Cdk7, Cdk8, Cdk9, Cdkn1b, Cdv3, Cebpb, Cecr2, Cenpb, Cenpe, Cenpf, Cenpv, Cep350, Cers4, Cggbp1, Chchd2, Chd1, Chd4, Chd6, Chp2, Chpt1, Cirsr, Ckap5, Clec2l, Clint1, Clip1, Clpx, Cltc, Cnot1, Cnot6l, Cntln, Col4a1, Col4a2, Cert1, Col4a5, Cop1, Copb2, Cops3, Coq8a, mt-Co2, Crebbp, Crebrf, Crebzf, Crls1, Csde1, Csnk1a1, Csnk1g2, Csnk2a1, Csnk2a2 (PMID 33754040)
- Ctdspl, Ctnna1, Ctnnal1, Ctnnb1, Ctsl, Cul1, Cul3, Cul4a, Cul4b, Cul5, Cwc22, Cyfip1, CYHR1, Daam1, Dab2ip, Dbf4, Dcaf8, Ddx1, Ddx10, Ddx17, Ddx21, Ddx23, Ddx42, Ddx46, Ddx5, Ddx54, Ddx6, Dennd1b, Dennd4c, Dhx15, Dhx36, Dhx38, Dhx40, Dhx9, Dicer1, Dld, Dlg3, Dlgap5, Dmwd, Dmxl1, Dnaja2, Dnajc10, Dnajc2, Dnajc21, Dnttip1, Dnttip2, Dr1, Drap1, Dst, Dync1h1, Dync1i2, Ect2, Eea1, Eef1a1, Eef1b2, Egln1, Eid1, Eid2, Eif2s2, Eif3a, Eif3c, Eif3m, Eif4a3, Eif4enif1, Eif4g2, Emx2, Enho, Ep300, Epb41, Epb41l2, Epb41l5, Epcam, Eprs1, Erbin, Etf1, Ext1, Fam117b, Fam120a, Niban1, Fam13b, Fam149b, Fam193a, Fam204a, Tasor, Fam98b, Fau, Fbxw7, Fcho2, Fip1l1, Flii, Flrt1, Fmr1, Fn1, Fnbp1l, Fndc5, Fst, Fubp1, Fxr1, G3bp2, Galnt1, Gapdh, Gatad2a, Gcc2, Gclm, Gemin5, Gid4, Gkap1, Glg1, Glrx3, Gls, Gmps, Gna11, Gna12, Gnai1, Gnai3, Gnl3l, Golga4, Golgb1, Golph3l, Gpalpp1, Gpatch8, Gpbp1l1, Gprasp1, Gstm2, Gtf2f1, Gtf3c1, Gucy1a1, Gzf1, H1f5, H1f10, H3c3, H3f3a, Hadha, Hba-a2, Hbb-bs, Hdlbp, Hectd1, Herc1, Hif1a, H4c4, Hmmr, Hnrnpa0, Hnrnpa2b1, Hnrnpa3, Hnrnpab, Hnrnpd, Hnrnpf, Hnrnpu, Hnrnpul2, Hook3 (PMID 33754040)
- Hp1bp3, Hs6st1, Hsd17b4, Hsp90ab1, Hsp90b1, Hspa4, Hspa8, Hspd1, Htatsf1, Huwe1, Ift74, Igfbp5, Ilf3, Irf2bp2, Itpr2, Jak1, Jmjd1c, Jmy, Kat6a, Kcmf1, Kcnq1ot1, Kctd2, Kdm1a, Kdm2a, Kdm5b, Khdrbs1, Khdrbs3, Khsrp, Kif13b, Kif1b, Kif2a, Kif3a, Kif4, Klf4, Klhdc10, Klhl11, Klhl23, Kmt2a, Kmt2c, Kmt5a, Kpna4, Ktn1, Larp1, Larp1b, Larp4, Lars2, Ldha, Leng8, Leo1, Lgalsl, Lrpprc, Lrrfip1, Lsm12, Lsm14b, Ltv1, Macf1, Maf, Magi2, Maml3, Man1a2, Map4, Map4k3, Map4k4, Map7d2, Mapk9, Mark3, Mbd2, Mcl1, Mdn1, Me1, Tcf12, Me2, Med13, Med17, Mex3c, Mex3d, Mgat4b, Micu2, Mier1, Mier3, Mki67, Mpdz, Mphosph10, Mphosph8, Pals2, Mprip, Msh2, Mta1, mt-Co1, Mtr, Mtss1, Mtss2, Muc16, Mycbp2, Myh10, Myh9, Myl12b, Myo9a, Myof, N4bp1, Naca, Nap1l1, Nasp, Ncbp3, Nckap1, Nucleolin, Ncoa1, Ncor1, Ncor2, mt-Nd2, mt-Nd4, mt-Nd4l, mt-Nd5, mt-Nd6, Neat1, Neb, Nedd4, Nexmif, Nexn, Nfat5, Nfe2l1, Nfib, Nfix, Nipbl, Nlrp4f, Nmd3, Nmt1, Nmt2, Nop14, Nop58, Npm1, Nsa2, Nsd1, Nsd2, Nub1, Nucks1, Nufip2, Numa1, Numb, Nup88, Nynrin, Odc1, Odf2, Ofd1, Olfm1, Otud4, Pafah1b1, Pak1ip1, Pak2, Pam, Pank3 (PMID 33754040)
- Parp1, Pawr, Paxbp1, Pbx3, Pcm1, Pdap1, Pdcd6ip, Pdia3, Pdpk1, Pdzd2, Peg3, Pgam1, Pgk1, Phc2, Phf10, Phf3, Pitpnb, Pkhd1l1, Plec, Pmpcb, Pnn, Pnp, Pnrc1, Podxl, Pold3, Polr2a, Polr2b, Ppfia1, Ppib, Ppl, Ppp1r10, Ppp1r14b, Ppp1r7, Ppp1r9a, Ppp2ca, Ppp2cb, Ppp2r2d, Ppp2r3a, Ppp2r5a, Ppp2r5c, Ppp3cb, Ppp4r2, Prc1, Prdx2, Prpf4b, Prpf8, Prrc2c, Psip1, Psmd12, Psmd2, Psmd6, Ptbp2, Ptges3, Ptma, Ptms, Ptp4a2, Ptpn11, Ptpn13, Ptpn2, Ptprd, Ptprg, Pum1, Pum3, Purb, Qki, R3hdm2, Rab12, Rab21, Rabep1, Rabgap1, Rack1, Rad21l, Rad50, Ranbp2, Ranbp9, Rars1, Rb1cc1, Rbbp4, Rbbp8, Rbm26, Rbm28, Rbmxl2, Rbpj, Rcc2, Rcor1, Rdx, Rest, Rev3l, Rhoa, Rhob, Rhobtb3, Rhou, Rif1, Rmnd5a, Rmst, Rnf130, Rnf17, Rnf213, Rock1, Rock2, Rpap3, Rpl10a, Rpl19, Rpl21, Rpl22, Rpl23, Rpl27a, Rpl28, Rpl29, Rpl30, Rpl34, Rpl35a, Rpl38, Rpl39, Rpl5, Rpl7, Rpl7a, Rplp1, Rps10, Rps12, Rps16, Rps20, Rps21, Rps24, Rps26, Rps29, Rps3a1, Rps7, Rps8, Rpsa, Rras, Rrbp1, Rsf1, Rybp, Ryk, S100a10, S100a6, Samd1, Sap30l, Sbno1, Scaf11, Scaper, Sdad1, Sec63, Sema6d, Senp5, Serbp1, Serpinb6a, Serpinb6b, Set (PMID 33754040)
- Setd2, Setd5, Setdb1, Setx, Sf3b1, Sfpq, Sfr1, Sh3glb1, Shtn1, Slc25a28, Slc25a39, Slc39a10, Slc45a4, Slc4a4, Slk, Sltm, Smad4, Smap1, Smarca5, Smarcad1, Smarcc1, Smc3, Smc4, Smc5, Smchd1, Smg6, Snrnp200, Snx6, Soat1, Sorbs2, Spa17, Spag9, Spast, Afg2a, Specc1l, Spen, Spire1, Spop, Sppl3, Sptan1, Sptbn1, Srgap1, Srpk1, Srrm1, Srrm2, Srsf10, Srsf9, Ssb, Stag1, Stag2, Stk26, Stk38, Strn3, Sulf1, Supt16, Supt6, Susd6, Suz12, Syncrip, Syne2, Taf10, Taf15, Taf1d, Taf5, Taok1, Tax1bp1, Tbc1d15, Tcea1, Tcfl5, Tcp1, Tdrd1, Tead1, Tex15, Tfrc, Thrap3, Tkt, Tle4, Tlk1, Tlk2, Tln1, Tln2, Tm9sf3, Tmem259, Tmx4, Tnks2, Tnrc18, Tnrc6b, Tnrc6c, Top1, Top2b, Topbp1, Tpm1, Tpm3, Tpp2, Tpr, Tpt1, Tra2a, Trim24, Trim33, Trim44, Trip12, Trpm7, Ttn, Tubb4b, Tulp4, Txlna, Txnip, Txnl1, U2surp, Ubap2, Ubap2l, Ube2h, Ube2m, Ube2q1, Ube2q2, Ube2r2, Ubn1, Ubr5, Ubr7, Ubtf, Ubxn2a, Ubxn7, Upf2, Usp16, Usp24, Usp25, Usp7, Usp8, Usp9x, Utp14a, Vcl, Vdac2, Vegfb, Vim, Vps4a, Vta1, Wapl, Washc2, Wasl, Wbp11, Wdfy1, Wdr26, Wdr36, Wnk1, Wnk3, Wnt4, Wtip, Xrcc6, Xrn2, Ybx3 (PMID 33754040)
- Yeats4, Yme1l1, Ywhab, Ywhaz, Yy1, Zbtb10, Zc3h14, Tut4, Zcchc7, Zfp106, Zfp148, Zfp292, Zfp318, Zfp451, Zfp518a, Zfp609, Zfp644, Zfp704, Zfp746, Zfp91, Zfpm1, Zfr, Zfyve16, Zhx3, Zmym4, Zmynd11, Zranb2 (PMID 33754040)
- Abca2, Abhd17a, Acmsd, Aff1, Ak4, Arap1, Arrdc3, Aspdh, Atp5f1e, Atp5me, Avpr1a, Bdh2, Bmp2, C1s1, C8b, Cbx2, Cd209a, Cela1, Ces3b, Cflar, Chchd1, Cmpk1, Col18a1, Cyp2c40, Cyp2c54, Cyp2c70, Cyp2d13, Cyp2u1, Dbt, Ddx28, Dpm3, Egr1, Ehd3, Eif4ebp3, Eppk1, F11, Fabp7, Fcgr2b, Fmc1, Foxa3, Foxp1, Foxq1, Gja4, Gna14, Gnptg, Gpr108, Grk5, Gsta2, Gsta4, Gstt2, H1f4, H2aj, H2-Eb1, Hsd3b2, Hsd3b5, Id1, Id2, Id3, Ier2, Igf1, Ikbke, Il1rap, Impdh2, Inhba, Inpp4a, Insig2, Irf5, Jagn1, Junb, Klf10, Lrrc42, Lrtm1, Lurap1l, Lyz1, Lyz2, Macir, Map2k6, Mast3, Mcm10, Med30, Meg3, Mfsd2a, Mgat2, Midn, Mix23, Mmadhc, Mob3b, Mppe1, Mylk, Nab2, Nae1, Nat8, Ndufa13, Ndufb2, Necab1, Nfia, Nrbp2, Osgin1, Pcbp1, Pcdhb11, Pdcd10, Pdcd5, Pdcd6, Pgls, Pigyl, Pkm, Plxna2, Pole4, Polr2k, Pou2f1, Prodh, Psma2, Pth1r, Pxmp2, Rarres2, Rdh5, Ren1, Rgs16, Rnf207, Romo1, Rpl12, Rpl22l1, Rpl31, Rprl1, Rprl2, Rps13, Rps19, Rps23, Rps25, Rps27a, Rps28, Rps4x, Scn2a, Scnn1a, Sdc2, Sec61g, Serf2, Serp1, Serpina12, Serpina4-ps1, Shroom1, SIGLEC5, Slc22a7, Slc25a12, Slc2a9, Slc37a4, Slc39a4, Slc43a1, Slc50a1, Slc6a12 (PMID 19850644)
- Slc8b1, Slco1a4, Snord22, Snrpe, Snrpf, Snx29, Sox5, Spns2, Spp2, Spred2, Spry4, Sult1a1, Sult1d1, Sult1e1, Taf13, Tceal8, Timm10, Timm13, Timm8a1, Timm9, Tkfc, Tm4sf4, Tmem141, Tmem37, Tmsb10, Tob2, Trmt61a, Tsc22d1, Ttc38, Ugp2, Ugt2b1, Unc50, Urad, Usp17ld, Vdac3 (PMID 19850644)
- Acbd4, Acnat2, Adtrp, Ahsa1, Akr1c20, Alas1, Angptl4, Anks4b, Aoc1l1, Ap3b2, Apcs, Arfip2, Arhgap40, Atf3, Atp12a, Bhlha15, Bpgm, Btg2, Capn8, Ca4, Cd207, Ces2c, Cfhr2, Cks2, Clec4g, Cltb, Cmc2, Cpa6, Cpb1, Cxcl1, Cxcl2, Cyp4a10, Cyp4a14, Dact3, Derl3, Dhrs4, Dhrs9, Dio1, Dusp2, Elf5, Erdr1x, Esco2, Etfbkmt, Fabp2, Fabp5, Fam187b, Fam43a, Fam47e, Fgfbp3, Fgl1, Fjx1, Fos, Fosb, Gbp11, Gfra2, Gli2, Gpihbp1, H4c17, H4c4, Hes6, Hopx, Hras, Ildr2, Jag2, Jakmip1, Jun, Krcc1, Krt14, Kyat3, Lmod1, Maff, Mbl2, Med29, Mfsd2a, Mir5106, Mmaa, Moxd1, Mpp3, Mrpl47, Mrpl50, Mup21, Mup4, Mup6, Ndufc1, Nfkbid, Nlrp12, Nnmt, Nr4a1, Orm1, Orm2, Orm3, Pi4k2b, Pim3, Plcxd2, Polr2l, Ppa1, Ptgs2, Pycr3, Rapgef4, Rnft2, Rprm, S100a9, Saa1, Saa2, Saa4, Scarna17, Scin, Sdr9c7, Serpina10, Shisa4, Slc10a2, Slc22a28, Slc39a14, Smpd2, Snai1, Snip1, Socs3, Spink1, Spink11, Spp1, Steap4, Stx8, Stxbp3-ps, Sva, Svs3a, Syne4, Tbc1d7, Terc, Tfpi2, Tha1, Thrsp, Timm17b, Tle2, Tmem132a, Vma12, Tmem91, Tmprss13, Tppp, Tsku, Tspan1, Tspan33, Ugt2b38, Unc5b, Uqcrh, Vsig1, Wfdc21, Wif1, Xkr9, Zcchc4 (PMID 28085963)
- Acaa1a, Acaa1b, Acad12, Acot1, Acot13, Acot2, Acss1, Adipor1, Atp5f1d, Atp5f1e, Atp5mc3, Atp5mf, Atp5mg, Coa3, Cox19, Cox5b, Cox6a1, Cox6b1, Cox6c, Dnajc17, Eif1, Eif1b, Eif2b1, Eif2b4, Elovl1, G6pc3, Gss, Gsto1, Hilpda, Insl6, Mcat, Mdh2, Mrpl11, Mrpl17, Mrpl2, Mrpl36, Mrpl43, Mrpl44, Mrpl54, Mrpl55, Mrpl9, Mrps11, Mrps14, Mrps15, Mrps18a, Mrps27, Mrps28, Mrps30, Mrps5, Mrps7, Mthfs, Ndufa6, Ndufa7, Ndufa9, Ndufab1, Ndufb10, Ndufb4, Ndufb7, Ndufs3, Ndufs4, Ndufs5, Ndufs6, Ndufs7, Ndufv2, Ndufv3, Pck2, Pdk2, Plin2, Rps19bp1, Rps27l, Rps6ka4, Rrp1, Rrp36, Rsl1d1, Sdhb, Sirt2, Slc25a1, Slc25a11, Slc25a20, Slc37a1, Slc38a6, Slc52a2, Slc7a4, Ube2e3, Ucp3, Uqcc3, Uqcrq, Usp30, Vamp8, Xbp1 (PMID 35550907)
- Aqp2, Atp1a3, Bdh1, Ccl24, Cd177, Cldn11, Cntnap5c, Cpa3, Cpne7, Crisp1, Dapp1, Dera, Dhcr24, Dnah8, Dynlt1a, F11r, Fam131c, Fcgr3, Gtf2ird2, Ifnk, Klk1, Klk1b16, Klk1b21, Klk1b22, Klk1b24, Klk1b27, Kpna2-ps, Lhfpl3, Loxl2, Lrg1, Myh7, Nipal1, Obp2a, Ocln, Palmd, Pcdh9, Pop4, Pvt1, Rps3a3, Rtkn2, Serpina5, Slfn5os, Specc1, Speg, Spink4, Spock1, Cripto, Tjp1, Tmprss11a, Tnni1, Tomm6, Zfp33b, Zfp354b, Zfp811, Zfp951 (PMID 32235866)
- Ahsa2, Arih2, Bap1, Cish, Dnaja1, Dnajb1, Dnajb11, Dnajb4, Dnajb9, Fbxo33, Fkbp2, Herpud1, Hspa4l, Hspa5, Hyou1, Luc7l3, Marchf5, Nktr, Pdia5, Psmb9, Rbck1, Rbx1, Rlim, Rnf216, Siah2, Socs2, Socs7, Spopl, Syvn1, Ubr2, Usp46, Uspl1, Wwp2 (PMID 21318169)
- Abcb11, Apoa4, Apoa5, Atf4, Bmal1, C9, Cbs, Cebpa, Ces1c, Cyp1a1, Cyp7b1, Elovl3, Fasn, G6pc1, Gck, Gstp1, Gulo, Hsd11b1, Hsd3b4, Lpin1, Mup2, Pck1, Pklr, Scarb1, Scp2, Serpina3k, Slc2a2, St3gal4, Trf, Ucp2, Ugt1a2 (PMID 19245819)
- Mir1224, Mir129-1, Mir144, Mir196a-1, Mir219a-2, Mir222, Mir224, Mir302a, Mir3074-1, Mir3091, Mir3102, Mir330, Mir344b, Mir3569, Mir450b, Mir543, Mir574, Mir6933, Mir6948, Mir7021, Mir7025, Mir7224, Mir7654, Mir8106, Mir8114, Mir8118, Mir877, Mir879, Mir883a (PMID 32105654)
- Ace, Adam2, Akap4, Art3, Clpb, Dnajb8, Gapdhs, Gsg1, Hspa1l, Kif2c, Ldhc, Mllt11, Naa11, Oaz3, Odf1, Pcsk4, Pebp1, Phkg2, Prkar2a, Prm2, Slc2a5, Tcp11, Spmap2, Tnp1, Tnp2, Ybx2, Znrf4 (PMID 33162236)
- Bad, Casp3, Casp8, Ccna2, Ccnb1, Cyp1b1, Dnmt1, Dnmt3a, Dnmt3b, Gsr, Hsd17b1, Igfbp4, Pdk1, Pparg, Tet1, Tet2, Tet3 (PMID 31211961)
- Ccna1, Dmc1, Dmrtc2, Ehmt2, Etv5, Fkbp6, Hmgcr, Mei1, Nr5a2, Prdm9, Rec8, Smc1b, Star, Stra8, Sycp3, Taf4b, Zbtb16 (PMID 25975992)
- Ccdc102a, Ccdc194, Chrng, Col1a1, Dnm1, Erbb2, Erbb4, Fzd8, Megf6, Nrg1, Otogl, Pcdh1, Pik3r1, Scarf2, Smg9, Tpsb2 (PMID 35716406)
- Arpc1b, Eps8, Gja1, Hsd17b12, Inha, Itgb1, Lamc3, Mmp2, Prm1, Shbg (PMID 32619501)
- Eif4a2, Erh, Grcc10, Nop10, Pfn1, Ppp4c, Rpl13a, S100a8, Spcs1, Uba52 (PMID 38008054)
- Amh, Arx, Dmrt1, Gli1, Hsd17b3, Hsd3b1, Lhx9, Nr2f2, Ptch1 (PMID 28123099)
- Flt1, Igf1r, Igf2, Pgf, Slc27a1, Slc2a1, Thra, Thrb, Vegfa (PMID 29753845)
- Crat, Lrrc23, Nxn, Prss45, Rsph9, Sh3gl3, Sil1, Tbl2 (PMID 36356568)
- Akr1b7, Hephl1, Hk3, Ldlr, Setd3, Snora30, Stac (PMID 27405655)
- Chrna7, Gdnf, Htr3a, Sst, Sstr1, Sstr2 (PMID 35818324)
- Cldn1, Il6, Muc1, Muc3a, Tjp2, Vil1 (PMID 36209858)
- Ggn, Nup62, Ptbp1, Rfx2, Sox30, Trp63 (PMID 36087924)
- Angpt4, Cat, Gabrb2, Gpx1, Grem1 (PMID 26845775)
- Dazl, Ddx4, Ppara, Sycp1, Trp53 (PMID 28771232)
- Pot1a, Pot1b, Tert, Terf1, TRF2 (PMID 36174712)
- Adcy1, Ccne1, Gpr3, Hsd17b2 (PMID 34492810)
- Adrb3, Cidea, Slc19a2, Ucp1 (PMID 31706747)
- Atm, Gdf9, Kit, Kitl (PMID 29385306)
- Chdh, Chkb, Dmgdh, Pcyt1a (PMID 34600010)
- Cyp17a1, Fshr, Lhcgr, Pgr (PMID 22147016)
- Figla, Lhx8, Nobox, Sohlh2 (PMID 24458533)
- Foxl2, Pten, Rps6, Tsc1 (PMID 24804967)
- Gabrr1, Pax8, Slc6a4, Tph2 (PMID 32303808)
- Gadd45g, Gata4, Sox9, Sry (PMID 26219507)
- Slco1a1, Slco1b2, Slco2a1, Slco2b1 (PMID 15919853)
- Acox1, Acsl1, Prkaa1 (PMID 38199361)
- Bdnf, Dio2, Slco1c1 (PMID 35354077)
- Ccnd2, Cdk4, Cyp19a1 (PMID 19874833)
- Cdkn1c, Gng13, Ifitm1 (PMID 35842051)
- Esr1, Esr2, Lox (PMID 30680337)
- Fth1, FTL, Slc3a2 (PMID 35500696)
- Mt1, Mt2, Slc30a1 (PMID 15294341)
- Sirt4, Sirt5, Sirt6 (PMID 33908429)
- Akt1, Pik3cg (PMID 33091774)
- Asah1, Pou5f1 (PMID 28042535)
- Cdkn1a, Cyp11a1 (PMID 25701202)
- Drd2, Nr3c2 (PMID 31022410)
- Elovl6, Slco1a5 (PMID 39109301)
- Hey2, Mef2c (PMID 29377175)
- Mlkl, Mtor (PMID 35659966)
- Adipoq (PMID 22588786)
- Ahr (PMID 30120713)
- Ar (PMID 28934723)
- Bcl2 (PMID 27084994)
- Fto (PMID 36423848)
- Gpx4 (PMID 34863575)
- Hsd3b (PMID 35259346)
- Hsd3b6 (PMID 25888850)
- Ifng (PMID 19382104)
- Insl3 (PMID 20335514)
- Keap1 (PMID 35917956)
- Lhb (PMID 37812459)
- Lhcgr (PMID 27417426)
- Mapk14 (PMID 30691201)
- Mir93 (PMID 37302538)
- Mmp9 (PMID 37406783)
- Mttp (PMID 21354252)
- Nanog (PMID 28286118)
- Nfe2l2 (PMID 36438553)
- Nphs1 (PMID 39515621)
- Nr1i3 (PMID 22792086)
- Nr5a1 (PMID 31175881)
- Pgr (PMID 31771930)
- Sod1 (PMID 22155089)
- Tdo2 (PMID 36781136)
- Tnf (PMID 29718165)
- Zfpm2 (PMID 27060630)

The compound results in increased expression of protein:
- Acsbg1, Ahnak, Aldh1l1, Bhmt, Lamb2, Lamc1, Lrp1, Sult1e1, Tkt (PMID 36356568)
- Bak1, Cgas, Cxcl10, Il10, Prkn, Sqstm1, Sting1, Xbp1 (PMID 36583613)
- Actb, Ddx39b, Gfap, Hnrnpk, Ndrg2, Ngb, Ppia (PMID 28934723)
- Casp1, Gsdmd, Il18, Keap1, Nlrp3, Nqo1, Pycard (PMID 36610486)
- Mfn1, Opa1, PARK, Pink1, Ppargc1a, Sirt1, Sirt3 (PMID 33908429)
- Acsl4, Fth1, Hif1a, Hmox1, Slc7a11 (PMID 34863575)
- Ahr, Il13, Il4, Il5, Il6 (PMID 32884073)
- Bmp2, Bmpr1a, Igf1, Itga6, Lrp6 (PMID 35842051)
- Cyp1a1, Cyp1a2, Cyp1b1, Havcr1 (PMID 34670089)
- Arnt, Cyp2e1, Nr1i2 (PMID 36403809)
- Ascl4, Lpcat3, Trf (PMID 36696656)
- Casp3, Pparg, Trim17 (PMID 21856391)
- Ccl2, Il17a, Tnf (PMID 33497755)
- Cldn1, Muc2, Vil1 (PMID 36209858)
- Dnmt1, Dnmt3a, Dnmt3b (PMID 19912166)
- Fshb, Il1b, Lhb (PMID 35196152)
- Gsto2, Trpv1, Trpv3 (PMID 36781136)
- Mlkl, Ripk1, Ripk3 (PMID 35659966)
- Acadvl, Ehhadh (PMID 22792086)
- Alox12, Alox15 (PMID 39360521)
- Bcl2, Slc2a4 (PMID 33484791)
- Cat, Sod2 (PMID 33360214)
- Ccnd1, Ctnnb1 (PMID 39515621)
- Cct7, Hsp90aa1 (PMID 21318169)
- Cdc25b, Pde3a (PMID 33234378)
- Cdkn1a, Rad51 (PMID 36423848)
- Cpt1a, Ppara (PMID 37979351)
- Ephx1, Ephx2 (PMID 3318844)
- Flna, Furin (PMID 34718101)
- Gclm, Txn1 (PMID 35818324)
- Mt1, Mt2 (PMID 15294341)
- Acaa1a (PMID 16332691)
- Bax (PMID 26678702)
- Calm1 (PMID 32303808)
- Casp8 (PMID 33091774)
- Casp9 (PMID 34492810)
- Cycs (PMID 39307383)
- Cyp17a1 (PMID 35141451)
- Cyp4a14 (PMID 22159897)
- Dio3 (PMID 35354077)
- Esr1 (PMID 26630026)
- Fgf21 (PMID 32522588)
- Gata3 (PMID 19382104)
- Got1 (PMID 36438553)
- Gpt (PMID 30284816)
- H2ax (PMID 26845775)
- Hsd3b1 (PMID 17009524)
- Ins1 (PMID 28105114)
- Insl3 (PMID 24393508)
- Lep (PMID 22588786)
- Mettl3 (PMID 36174712)
- Mki67 (PMID 37406783)
- Nfe2l2 (PMID 35917956)
- Nisch (PMID 34781058)
- Prdx5 (PMID 31408635)
- Pten (PMID 31920986)
- Ptgs2 (PMID 29688563)
- Sh2d1a (PMID 31403359)
- Slc39a5 (PMID 36774801)
- Star (PMID 29029336)
- Tfrc (PMID 35500696)
- Tnfaip1 (PMID 37302538)
- Trp53 (PMID 30691201)
- Wnt4 (PMID 27495896)

The compound results in decreased expression of protein:
- Cdh1, Cdh2, Cldn11, Cldn5, Ctnnb1, Itgb1, Jup, Ocln, Tjp1, Vim (PMID 36087924)
- Crat, Dnah8, Lrrc23, Nxn, Prss45, Rsph9, Sh3gl3, Sil1, Smg9, Tbl2 (PMID 36356568)
- Cldn1, Nampt, Nmnat1, Nmnat2, Nmnat3, F2rl2, Slc12a8, Slc5a8 (PMID 36781136)
- Pot1a, Pot1b, Tert, Terf1, TRF2 (PMID 36174712)
- Bdnf, Dio2, Slc16a2, Slco1c1 (PMID 35354077)
- Bmp15, Gdf9, Gja4, Prkaca (PMID 33234378)
- Dazl, Mcl1, Stra8, Trp53 (PMID 28771232)
- Cdkn1c, Ifitm1, Kctd14 (PMID 35842051)
- Cebpb, Smyd3, Sohlh1 (PMID 38008054)
- Csnk2b, Dlg4, Syn1 (PMID 37302538)
- Ddx4, Gja1, Mki67 (PMID 34492810)
- Dmrt1, Fgf9, Sox9 (PMID 27060630)
- Ern2, Lcat, Lipc (PMID 33484791)
- Gata4, Hey2, Mef2c (PMID 29377175)
- Gclc, Hmox1, Nfe2l2 (PMID 32500380)
- Lgals3, Tfeb, Trim16 (PMID 38488668)
- Adipoq, Pparg (PMID 26630026)
- Ahr, Cyp1b1 (PMID 30120713)
- Bcl2, Inhbb (PMID 26678702)
- Casp3, Nr2c2 (PMID 27084994)
- Cyp11a1, Nr5a1 (PMID 31175881)
- Cyp17a1, Lhcgr (PMID 27405655)
- Ehmt2, Sycp3 (PMID 25975992)
- Gpx1, Sod1 (PMID 36610486)
- Ivd, Mdh1 (PMID 28934723)
- Mfn1, Mfn2 (PMID 31408635)
- Myod1, Myog (PMID 24067726)
- Nphs1, Wt1 (PMID 39515621)
- Nrg1, Pecam1 (PMID 35716406)
- Thra, Thrb (PMID 29753845)
- Amh (PMID 36774801)
- Ar (PMID 29688563)
- Bcl2l1 (PMID 37979351)
- Cyp19a1 (PMID 22147016)
- Fst (PMID 27495896)
- Fth1 (PMID 35500696)
- Gpx4 (PMID 34863575)
- Hsd3b (PMID 35259346)
- Hsd3b1 (PMID 17009524)
- Ifng (PMID 32884073)
- Igf1 (PMID 35550907)
- Ins1 (PMID 20123618)
- Keap1 (PMID 35917956)
- Lhx8 (PMID 33754040)
- Mtor (PMID 35659966)
- Nr0b1 (PMID 35141451)
- Pik3cg (PMID 33091774)
- Ppara (PMID 29669060)
- Pten (PMID 24804967)
- Slc7a11 (PMID 36438553)
- Th (PMID 19481886)

The compound affects the expression of mRNA:
- mt-Atp6, Calr, Ca2, mt-Cytb, H19, H1f1, Hba-a1, Hbb-bt, Hmgb1, Hmgb2, Hspa5, Tmem86a, Tmsb4x, Ubc (PMID 33754040)
- Adh1, B2m, C3, Cd74, Col4a6, Fcgr2b, Fcgr4, Itga2, Lamc2, Mgll, Mx2, Oas2, Tap1 (PMID 27405655)
- Atp10a, Gnas, Htra2, Igf2r, Impact, Osbpl5, Rasgrf1, Rtl1, Tsix, Xist (PMID 21636974)
- Actb, Chd4, Gfra1, Id4, Igf1r, Mki67, Ret, Sptbn1, Stra8 (PMID 37059381)
- Acaca, Acox1, Elovl6, Fads1, Fads2, Lpl, Ppard, Scd1 (PMID 31577137)
- Cdkn2a, Esr2, Foxo3, Gpx1, Hsd3b1, Mtor, Pten (PMID 31211961)
- Dusp6, Gstt3, Hspa1b, Insig2, Mt2, Steap4, Tsku (PMID 19850644)
- Dnmt1, Dnmt3a, Dnmt3b, Tet1, Tet2, Tet3 (PMID 32628958)
- Acta2, Lefty2, Prl8a2, Tex13b (PMID 34120004)
- Fabp4, Gja1, Myh6, Slc2a4 (PMID 25351189)
- Ddit4, Dusp1, Snx18 (PMID 37734331)
- Ero1a, Hspa1a, Hsph1 (PMID 21318169)
- Cyp11a1, Insl3 (PMID 24393508)
- Cyp17a1, Lhcgr (PMID 38730545)
- Cyp19a1, Hsd17b1 (PMID 25701202)
- Ikbkg, Pdk4 (PMID 19245819)
- Ppara, Pparg (PMID 22588786)
- Cyp1a1 (PMID 30120713)
- Fst (PMID 27495896)
- Star (PMID 25888850)

The compound results in increased methylation of gene:
- Adad2, Akap7, Asprv1, Asz1, Btbd18, Cabp1, Ccdc152, Ccdc185, Cd63, Cdkn1c, Cebpe, Col7a1, Csf2ra, Ddx4, Dmrtb1, Fer, Foxi1, Gnas, Gpat2, H2ac1, Hsf5, Hymai, Igbp1b, Jade1, Klb, Klk9, Krt26, Krt27, Lep, Loxhd1, Magea2, Methig1, Mkrn3, Msh4, Myo18a, Nap1l5, Ndn, Nnat, Nr5a1, Pbp2, Pcdha8, Pcdhga9, Pcdhgb2, Plagl1, Prph2, Prr23a2, Ptpn20, Rhox13, Rhox9, S100z, Fut2b, Sohlh2, Sorbs2os, Spo11, Spsb3, Sycp1, Taf7l, Tbata, Tbx1, Tdrd1, Tekt4, Tmprss12, Tmt1a2, Topaz1, Ttpal, Ube2d2b, Usp26, Wfdc15a, Yy2, Zfa-ps, Zfp958, Zglp1 (PMID 34319233)
- Abca4, Adcyap1r1, H2aj, H4c16, Igfn1, Kdelr2, Mark3, Mlxipl, Psd, Rai1, Tmem131, Trim47, Trpm5 (PMID 32864567)
- Arid1b, Ftx, H13, Igf2os, Mcts2, Peg13, Rbms1, Smoc1 (PMID 38833407)

The compound results in decreased expression of:
- Mir106b, Mir122, Mir125a, MIR125B, Mir126a, Mir126b, Mir1291, Mir130a, Mir137, Mir139, Mir145a, MIR146A, Mir151, Mir15a, Mir15b, Mir16-2, Mir1839, Mir185, Mir191, Mir192, MIR194, Mir1948, Mir195a, MIR199A, Mir199b, Mir203, Mir215, Mir21a, Mir22, Mir23a, Mir23b, Mir26a-1, Mir27a, Mir28a, Mir29a, MIR29B, Mir30b, MIR30C, Mir31, Mir320, Mir322, Mir335, Mir338, Mir350, Mir361, Mir374b, Mir379, Mir411, Mir425, Mir429, Mir455, Mir484, Mir511, Mir541, Mir574, Mir592, Mir674, MIR7A-1, Mir802, Mir872, Mir99a, Mir99b, MIRLET7A1, Mirlet7b, Mirlet7c-2, Mirlet7d, Mirlet7e, Mirlet7f-1, Mirlet7f-2 (PMID 32642447)
- Mir141, Mir181c, Mir19a, MIR301A, Mir30e, Mir32, Mir33, Mir34b, Mir669b (PMID 31920986)
- Esr1 (PMID 24811840)

The compound results in decreased methylation of gene:
- Arhgef2, Arpp21, Cabp1, Calhm1, Cryab, Eng, Fscn2, Ggnbp1, Gnas, Krt26, Nr5a1, Pcdhb1, Plekhb1, Prss48, Rbbp8nl, Rrp12, Shank2, Slc41a3, Slc5a1, Slfn10, Snrpn, Snurf, Tjp3, Tmem184a (PMID 34319233)
- Ampd3, Ano1, Blcap, Cdh15, Eef1b2, Herc3, Klf14, Mafb, Magel2, Nap1l5, Nnat, Peg10, Runx1, Sgce, Tmem174, Tsix, Xist (PMID 38833407)
- Ddx39a, Kdm2b, Prdm16, Slc5a4a, Tenm4 (PMID 32864567)

The compound results in increased expression of:
- Mir101b, MIR103, Mir106b, Mir107, Mir144, Mir148b, Mir152, Mir181d, Mir182, Mir1843a, Mir1843b, Mir200c, Mir22, Mir25, Mir3068, Mir30a, Mir335, Mir340, Mir34a, Mir3535, Mir378a, Mir378d, Mir423, Mir98, Mirlet7i (PMID 32642447)
- Mir148a, Mir1981, Mir200a, Mir28a, Mir30e, Mir493, Mir704, Mir7068, Mir708 (PMID 31920986)
- Mir615 (PMID 28085963)
- Rn18s-rs5 (PMID 38008054)

The compound affects the methylation of gene:
- Actn1, Airn, B3gnt2, Cdkn1c, Commd1, Gnas, Gnasas1, Grb10, Igf2, Igf2r, Impact, Kcnq1, Kcnq1ot1, Mest, Mir335, Slc38a4, Trappc9, Zrsr2-ps1 (PMID 38833407)
- Adamts2, Dnmt3a, Ece1, Galnt2, Gja5, Prkce, Smad7, Spry1 (PMID 32864567)
- Lhx8 (PMID 24458533)

The compound results in decreased methylation of intron:
- Bcas3, Bmp6, Capn11, Ebf2, Ece1, Gli2, Kalrn, Kdm2b, Lipg, Lrrc1, Mylk, Myo10, Ntn1, Pitpnc1, Plcb1, Prdm16, Scarf1, Sufu, Tenm4, Tspear, Txnrd1, Zdhhc7, Zfhx3 (PMID 32864567)

The compound results in increased methylation of intron:
- Adcyap1r1, Cemip2, Cflar, Clcn5, Cpne5, Ctnnd2, Cyp21a1, Dennd3, Dmrta1, Drgx, Fhdc1, Ica1, Mlxipl, Nrg2, Nrp2, Pde11a, Psd, Rsbn1, Snd1, Tmc7, Tmem131, Tmem240 (PMID 32864567)

The compound results in increased methylation of exon:
- Abca4, Dennd3, Ehd1, Fhdc1, Kremen2, Mark3, Mrpl38, Neurl1a, Nrp2, Psd, Tlx1, Tmc7, Tmem131, Tmem240, Trim65, Trpm5 (PMID 32864567)

The compound results in decreased methylation of exon:
- Armc7, Capn11, Cfd, Ece1, Kalrn, Or8g26, P2ry2, Piezo1, Scarf1, Tenm4, Tspear, Tssc4, Zdhhc7 (PMID 32864567)

The compound affects the expression of protein:
- Cdx2, Gata6, Pou5f1 (PMID 40279284)
- Ddit4, Dusp1, Snx18 (PMID 37734331)
- Mmp2, Mmp9, Pparg (PMID 37406783)
- Bmpr1a, Smad3 (PMID 33754040)
- Cyp1a1 (PMID 30120713)
- Xrcc5 (PMID 36423848)

The compound results in increased activity of protein:
- Junb, Pml, Rad21 (PMID 35842051)
- Nr1i2, Nr1i3 (PMID 23899473)
- Casp3 (PMID 24646702)
- Cat (PMID 31486570)
- Cyp1a1 (PMID 30120713)
- Ephx1 (PMID 3621371)
- Gpt (PMID 30691201)
- Hadh (PMID 20123618)
- Nfe2l2 (PMID 30114225)
- Ppara (PMID 24496636)

The compound results in increased phosphorylation of protein:
- Gsk3b, Irs1, Mapk1, Mapk3, Pik3r1 (PMID 33484791)
- Irf3, Rela, Tbk1 (PMID 36583613)
- Akt1 (PMID 24804967)
- H2ax (PMID 30939196)
- Mapk8 (PMID 30691201)
- Stat3 (PMID 33497755)

The compound results in decreased phosphorylation of protein:
- Erbb2, Erbb4, Pik3r1 (PMID 35716406)
- Mapk1, Mapk3, Prkaca (PMID 32303808)
- Creb1, Src (PMID 35259346)
- Akt1 (PMID 31920986)
- Nos3 (PMID 25995009)

The compound results in decreased activity of protein:
- G6pdx, Pgd (PMID 31486570)
- Ache (PMID 32303808)
- Cat (PMID 35196152)
- Ctsd (PMID 38488668)
- Gpx1 (PMID 20659492)
- Hsd3b1 (PMID 17009524)
- Sod1 (PMID 22155089)
- Stat5b (PMID 30114225)

The compound results in increased methylation of promoter:
- Ehd1, H2aj, Mlxipl, Tmem131, Trim65, Trpm5 (PMID 32864567)
- H2bc1, Sycp1, Taf7l (PMID 34319233)

The compound results in increased cleavage of protein:
- Casp1, Gsdmd (PMID 36774801)
- Casp3, Parp1 (PMID 31408635)
- Casp9 (PMID 33091774)
- Il1b (PMID 37858774)

The compound results in increased secretion of protein:
- Il21, Il4 (PMID 31403359)
- Il6, Tnf (PMID 39515621)
- Il33 (PMID 37545493)

The compound results in increased methylation of 3' UTR:
- Mrpl38, Neurl1a, Tlx1, Tmem240 (PMID 32864567)

The compound results in increased methylation of 5' UTR:
- Abca4, Tmem131, Trim65 (PMID 32864567)

The compound affects the expression of:
- Mir144, Mir152, Mir383 (PMID 37734331)

The compound results in decreased methylation of 3' UTR:
- Or8g26, Scarf1, Tssc4 (PMID 32864567)

The compound affects the expression of mRNA alternative form:
- Pon3, Rtl1 (PMID 21636974)
- Pde3a (PMID 33234378)

The compound affects the localization of protein:
- Ctnnb1 (PMID 20307648)
- Dnm1l (PMID 31408635)

The compound results in decreased methylation of promoter:
- Mir3108 (PMID 32864567)
- Trp53 (PMID 30691201)

The compound results in decreased localization of protein:
- Thra, Thrb (PMID 29753845)

The compound affects the activity of protein:
- Ahr (PMID 18294747)

The compound affects the phosphorylation of protein:
- Akt1 (PMID 35259346)

The compound affects the cleavage of protein:
- Casp3 (PMID 33484791)

The compound results in increased degradation of protein:
- Csnk2b (PMID 37302538)

The compound results in increased ubiquitination of protein:
- Csnk2b (PMID 37302538)

The compound metabolite results in increased expression of:
- CYP4A1 (PMID 16954067)

The compound results in decreased susceptibility to protein:
- Ins1 (PMID 26630026)

The compound results in decreased secretion of protein:
- Lhb (PMID 27405655)

The compound results in increased localization of protein:
- Map1lc3b (PMID 36583613)

The compound metabolite results in increased activity of protein:
- Ppara (PMID 10581215)

The compound affects the methylation of intron:
- Trpm5 (PMID 32864567)

Interactions in context:
- [the compound co-treated with diisononyl phthalate co-treated with Dibutyl Phthalate] results in increased methylation of A promoter mutant form (PMID 29991372)
- [diethyl phthalate co-treated with the compound co-treated with diisononyl phthalate co-treated with Dibutyl Phthalate co-treated with diisobutyl phthalate co-treated with butylbenzyl phthalate] affects the expression of A mRNA (PMID 39150890)
- the compound results in increased methylation of and results in decreased expression of A1CF mRNA (PMID 34120004)
- the compound inhibits the reaction [[Streptozocin co-treated with Dietary Fats] results in increased expression of A2M mRNA] (PMID 33484791)
- [diethyl phthalate co-treated with the compound co-treated with diisononyl phthalate co-treated with Dibutyl Phthalate co-treated with diisobutyl phthalate co-treated with butylbenzyl phthalate] affects the expression of ABCA1 mRNA (PMID 39150890)
- [Tetrachlorodibenzodioxin co-treated with bisphenol A co-treated with 2,4,5,2',4',5'-hexachlorobiphenyl co-treated with the compound] promotes the reaction [Dietary Fats results in increased expression of ABCA1 mRNA] (PMID 23756648)
- [Tetrachlorodibenzodioxin co-treated with 2,4,5,2',4',5'-hexachlorobiphenyl co-treated with the compound co-treated with bisphenol A] results in increased expression of ABCA17 mRNA (PMID 28433925)

Compound: Diethylhexyl Phthalate (MeSH D004051)
